Dysregulation of glycolysis and bioenergetic pathways in PBMCs from asymptomatic and FXTAS-symptomatic premutation-bearing individuals
Warburg effect linked to cognitive-executive deficits in FMR1 premutation. Eleonora Napoli, et al. FASEB J. 2016 Oct;30(10):3334-3351. PMC5024697, F4

Dysregulation of glycolysis and bioenergetic pathways in PBMCs from asymptomatic and FXTAS-symptomatic premutation-bearing individuals. In control cells, glucose is mainly used by oxphos, followed by glycolysis (as judged by ATP production) with almost negligible values shunted to the pentose phosphate pathway. The production of ATP is mainly derived from mitochondria compared to that of glycolysis (2-fold). In cells from premutation carriers, the glycolytic flux is enhanced with glucose also shunted to the pentose phosphate pathway to generate NADPH to provide reducing equivalents to the antioxidant defenses. Some pyruvate is directed to mitochondria in cells from FXTAS-free premutation but, because of higher uncoupling and lower citrate synthase of these cells compared to controls, the ratio of mitochondrial ATP to glycolytic is 0.6. Proteomic data supported a more predominant role for the second half of the Krebs cycle (from α-ketoglutarate to oxaloacetate) probably sustained by the anaplerosis of Glu/Gln (as judged by the higher abundance of glutamate dehydrogenase). The ensuing lower production of citrate may result in lower fatty acid and cholesterol syntheses as well as arachidonate-derived products (prostaglandins). Oxaloacetate will be then used to generate Asp, Ala, pyruvate, and others. In the case of cells from carriers affected with FXTAS, a more significant flux of glucose is shunted to the pentose phosphate pathway (higher abundance of glucose-6-phosphate-dehydrogenase than controls and FXTAS-free carriers) and glycolysis (higher levels of glycolytic ATP than controls but not than FXTAS-free carriers). The production of ATP is mainly glycolytic (ratio of mitochondrial ATP to glycolytic is 2.75) supported by the higher uncoupling (vs. controls and FXTAS-free carriers) and lower citrate synthase (vs. controls) of these cells. Based on proteomic data, lower overall Krebs cycle activity is expected with (based on functional data) increased production of mitochondrial ROS and increased proton leak. The total ATP levels are visualized as a bar in which the proportion of ATP derived from glycolysis is depicted in black and that of oxphos in white. The bars representing the ATP content in cells from carriers, are characterized as a percentage of that in control cells, to visualize the lower ATP content of these cells (61 and 49% of controls, for FXTAS-free and -affected carriers, respectively). Thicker and thinner arrows symbolize increased and decreased fluxes, respectively. Abbreviations: OA, oxaloacetate; AKG, α-ketoglutarate.
